MNXR116700: galactose-6-sulfurylase

Reaction: 2 H(+) (MNXM1) + 2 sulfate (MNXM58) + iota-carrageenose (MNXM738402) = nu-carrageenan (MNXM732223)
Mass and charge balanced.
EC numbers: 2.5.1

The same reaction in each source database:
- MetaCyc RXN-11096 (galactose-6-sulfurylase): ν-carrageenan => iota-carrageenose + 2 sulfate
